Caption: Proposed mechanisms by which SCFAs activate AMPK to reduce triglyceride levels. (A) SCFAs suppress ACC activity through the activation of AMPK, consequently inhibiting DNL and promoting FAO. (B) SCFAs inhibit the expression of SREBPs through AMPK activation. (C) SCFAs activate AMPK and enhance lipase activity. (D) SCFAs enhance β-oxidation and promote adipocyte browning by activating the β3-adrenergic receptor (β3-AR)/AMPKα signaling pathway. (E) SCFAs promote AMPK phosphorylation and inhibit transcription factors that regulate the activation of glycolysis and lipogenesis transcriptional programs
Paper: Probiotics and triglyceride manipulation: potential implications for alleviating hypertriglyceridemia. Mingliang Zhang, et al. J Adv Res. 2026 Mar;81(NA). PMC12957822, F2
Pathway figure: Proposed mechanisms by which SCFAs activate AMPK to reduce triglyceride levels
